Organism: Pseudomonas aeruginosa (strain ATCC 15692 / DSM 22644 / CIP 104116 / JCM 14847 / LMG 12228 / 1C / PRS 101 / PAO1)

Sub-pathway: 2-amino-4-hydroxy-6-hydroxymethyl-7,8-dihydropteridine diphosphate from 7,8-dihydroneopterin triphosphate
Step 4 of 4: 2-amino-4-hydroxy-6-hydroxymethyldihydropteridine pyrophosphokinase, gene folK (PA4728), UniProt Q9HV71, EC 2.7.6.3
  6-hydroxymethyl-7,8-dihydropterin + ATP = (7,8-dihydropterin-6-yl)methyl diphosphate + AMP + H(+) [RHEA:11412]
  Evidence for the pathway: by similarity

Pathway: tetrahydrofolate biosynthesis (cofactor biosynthesis) in Pseudomonas aeruginosa (strain ATCC 15692 / DSM 22644 / CIP 104116 / JCM 14847 / LMG 12228 / 1C / PRS 101 / PAO1).
